Caption: General synthesis of model benzophenone probes.
Paper: Design and synthesis of tag-free photoprobes for the identification of the molecular target for CCG-1423, a novel inhibitor of the Rho/MKL1/SRF signaling pathway. Jessica L Bell, et al. Beilstein J Org Chem. 2013;9:966-973. PMC3678708, SF1
Pathway figure: General synthesis of model benzophenone probes
